Automatic matches of the figure's words to Homo sapiens gene names (unchecked): RXRA, NFE2L2, MT-ND1, COXFA4, SDHA, CES1, GSTM2, SLC2A1, HSP90AB1, MT-ND2, NDUFB1, SDHB, G6PD, CBR1, GSTM3, MT-ND3, NDUFA1, SDHC, FTH1, GSTA4, HSP90AA1, SOD3, MT-ND4, NDUFB10, SDHD, GSTM5, PRDX1, MT-ND6, NDUFV3, FTL, SLC7A11, MT-ND4L, NDUFAB1, NDUFA2, NDUFS6, NDUFA3, NDUFB3, NDUFS4, RPL4, RPL22, NDUFA7, RPL7A, RPL8, RPL10A, RPL12, RPL23, NDUFC2, NDUFS7, RPL23A, RPL24, NDUFB4, NDUFS8, NDUFB6, NDUFV2, RPS3, RPL26, RPL27, RPL27A, RPL28, RPL30, RPL34, RPL35A, RPS4Y1, RPS5, RPS6, NDUFS3, RPL13, RPL13A, RPL15, RPL18A, RPL19, NDUFB7, RPS16, RPS17, RPS6KA1, NDUFB9, NDUFA10, RPS6KA3, RPS7, NDUFB2, NDUFS2, RPS19, RPS9, RPS10, RPS11, RPS12, RPS13, RPS14, RPS21, RPS28, NDUFB8, NDUFV1, NDUFC1, NDUFS1, RPLP1, RPLP2, MRPL19, MTOR, EIF4E, FN1, EIF4E1B, PTK2, RAB14, PRKAA1, TNR, ITGAV, TSC2, PRKAA2, LAMB1, LAMB2, RPTOR, EIF4B, FGF12, HRAS, GYS2, KRAS, SOS2, NTRK2, INSR, PIK3C2G, GAB1, AKT2, RBL2, PTEN, GNG7, GNG10, GNG12, PIK3CG, STXBP1, PIK3R6, GNB1, GNB4, RAPGEF1, BCL2L1, MYB, NFKB1, RELA, CHUK
Automatic matches of the figure's words to Mus musculus gene names (unchecked): Rxra, Nfe2l2, 106821731, mt-Nd1, Coxfa4, Sdha, Gstm2, Slc2a1, Hsp90ab1, mt-Nd2, Ndufb1, Sdhb, Cbr1, Gstm3, mt-Nd3, Ndufa1, Sdhc, Fth1, Gsta4, Hsp90aa1, Sod3, mt-Nd4, Ndufb10, Sdhd, Gstm5, Prdx1, mt-Nd6, Ndufv3, Slc7a11, mt-Nd4l, Ndufab1, Ndufa2, Ndufs6, Ndufa3, Ndufb3, Ndufs4, Rpl4, Rpl22, Ndufa7, Rpl7a, Rpl8, Rpl10a, Rpl12, Rpl23, Ndufc2, Ndufs7, Rpl23a, Rpl24, Ndufb4, Ndufs8, Ndufb6, Ndufv2, Rps3, Rpl26, Rpl27, Rpl27a, Rpl28, Rpl30, Rpl34, Rpl35a, Rps5, Rps6, Ndufs3, Rpl13, Rpl13a, Rpl15, Rpl18a, Rpl19, Ndufb7, Rps16, Rps17, Rps6ka1, Ndufb9, Ndufa10, Rps6ka3, Rps7, Ndufb2, Ndufs2, Rps19, Rps9, Rps10, Rps11, Rps12, Rps13, Rps14, Rps21, Rps28, Ndufb8, Ndufv1, Ndufc1, Ndufs1, Rplp1, Rplp2, Mrpl19, Mtor, Eif4e, Fn1, Eif4e1b, Ptk2, Rab14, Prkaa1, Tnr, Itgav, Tsc2, Prkaa2, Lamb1, Lamb2, Rptor, Eif4b, Fgf1, Fgf12, Hras, Gys2, Kras, Nras, Sos2, Ntrk2, Insr, Pik3c2g, Gab1, Akt2, Rbl2, Pten, Gng7, Gng10, Gng12, Pik3cg, Stxbp1, Pik3r6, Gnb1, Gnb4, Rapgef1, Bcl2l1, Myb, Nfkb1, Rela, Chuk

Caption: Wiki pathway analysis of the differentially expressed proteins (DEPs) during rhesus hippocampal aging. The DEPs predominantly enriched in electron transport chain (a), NRF2 pathway (b), cytoplasmic ribosome proteins (c), and focal adhesion PI3K–AKT–mTOR signaling pathway. The upregulated proteins are shown in red and the downregulated proteins are shown in green
Paper: Proteomics profiling and pathway analysis of hippocampal aging in rhesus monkeys. Shu Meng, et al. BMC Neurosci. 2020;21:2. PMC6964096, F4
Pathway figure: Wiki pathway analysis of the differentially expressed proteins (DEPs) during rhesus hippocampal aging
